kinamycin F
Homo sapiens, Comparative Toxicogenomics Database, MeSH C059021

Kinamycin F results in decreased expression of mRNA:
- CCND3 (PMID 20079721)

Kinamycin F results in decreased expression of protein:
- CCND3 (PMID 20079721)
